Regulator: (2S)-2-hydroxy-3-methyl-N-[(2S)-1-[[(5S)-3-methyl-4-oxo-2,5-dihydro-1H-3-benzazepin-5-yl]amino]-1-oxopropan-2-yl]butanamide
Type: chemical
Organism: Homo sapiens
Identifier: CHEBI:131158

Targets:
(2S)-2-hydroxy-3-methyl-N-[(2S)-1-[[(5S)-3-methyl-4-oxo-2,5-dihydro-1H-3-benzazepin-5-yl]amino]-1-oxopropan-2-yl]butanamide (chemical) down-regulates APP by chemical inhibition. Other